# hematopoietic precursor cell

Organism: Mus musculus
Source: MetaMarkers
Tissue: bone marrow

Top markers by recurrence across datasets (200):
Prtn3, Ctsg, Mpo, Cd34, Gstm1, Elane, Clec12a, Ms4a3, Macroh2a1, Plac8, Tmsb4x, Igfbp4, Pgam1, Srgn, Arpc1b, Cmtm7, Itm2b, Sh3bgrl3, Arhgdib, Coro1a, Ramp1, Fkbp1a, Lcp1, Serpinb1a, Tmem176b,
Emb, Alox5ap, Fxyd5, Cst3, S100a11, Myl12b, Limd2, Lyz2, Fam107b, Nkg7, Cd63, Calr, H2-K1, Psmb8, Aldh2, Adss1, Rac2, Glipr1, Tagln2, Arpc2, Gpi1, Ptpn18, Tyrobp, Napsa, Hk3,
Anxa3, Ly6c2, Grn, Sell, Plcg2, Lta4h, Prdx5, Sec61b, Rasgrp2, Hexa, Tnfaip8, Parvg, Ckap4, Krtcap2, Tmed3, Cited2, Etfb, Tnfrsf1a, Cd27, Hmgn2, Alas1, Hp, Rps6ka1, Slpi, Mapkapk2,
Vim, Idh2, Emilin1, Ifitm3, Pdia6, Mlec, Zfp36l2, Tpm3, P4hb, Tm6sf1, Sun2, Dbi, Cst7, Fcer1g, Cpne3, Gmfg, Ptpre, Actg1, Skap2, Ncf1, Cd93, Actr3, Cnn2, Zfp422, Trem3,
Sem1, Rab27a, B4galnt1, Sypl1, Mapkapk3, Igsf6, Ccl9, Bcl2, Fes, Zyx, Sla, Sox4, Gapdh, Tmem176a, Cd52, Tmbim6, S100a1, Xpc, Etv6, Gsr, Ssr4, Unc93b1, Ly6e, Cbfb, Gnai2,
Ifitm2, Man2b1, BC035044, Ctla2a, Cotl1, Cyrib, Rps29, Ogfrl1, Tax1bp1, Rps6, Glud1, Hsp90b1, Cd53, B4galt6, Rnf130, Lmo4, 1700020L24Rik, Wls, Ncf4, Ifitm1, Atp8b4, Capza2, Gfi1, Sdf2l1, Cebpa,
Fli1, Gng5, Cdk6, Rgs19, Dstn, Stat3, Pglyrp1, Gng12, Calm2, Emp3, Myo1f, Arhgef6, Phgdh, Xbp1, Sort1, Csf2ra, Tmem59, Sp110, Psme1, Cebpe, Dock2, Impa2, Twf2, Cdca7, Lbp,
Slc75a1, Rab32, C3, Palm, Nfic, Pgd, Anxa5, Rps28, Ap3s1, Fcnb, Lst1, Csf3r, H13, Acot7, Atp6ap2, Clic1, Marcksl1, Hspa5, Pdia3, Cldn15, Sh2d5, Ptprc, Edem2, Rnpep, Flna
